ModelSEED biochemistry: EC 3.4.25

2 reactions.

H2O + ATP + General-Protein-Substrates <=> ADP + Phosphate + 2 Peptides
  caseinolytic proteinase X, rxn21426; EC 3.4.25.2; MetaCyc RXN-11136; also called ATP-dependent HslV-HslU proteinase; ClpXP ATP-dependent protease; ClpXP protease; ClpXP serine proteinase; not balanced as written (MI:C:-4/H:-6/N:-2/O:-3/R:-2|CI:-2)
H2O + ATP + General-Protein-Substrates <=> ADP + Phosphate + 2 Peptides-holder
  unnamed reaction, rxn41408; EC 3.4.25.2; MetaCyc RXN-11136; not balanced as written (MI:O:1|CI:-2)